# L-ornithine,NADH:oxygen oxidoreductase (N5-hydroxylating)
KEGG reaction R10790

Equation
L-Ornithine + NADH + H+ + Oxygen <=> N5-Hydroxy-L-ornithine + NAD+ + H2O

Compounds
  H2O (C00001, H2O)
  NAD+ (C00003, C21H28N7O14P2)
  NADH (C00004, C21H29N7O14P2)
  Oxygen (C00007, O2)
  L-Ornithine (C00077, C5H12N2O2)
  H+ (C00080, H)
  N5-Hydroxy-L-ornithine (C20850, C5H12N2O3)

Substrate-product pairs
  NAD+ / NADH (RC00001)
  L-Ornithine / N5-Hydroxy-L-ornithine (RC00298)

Enzymes
  L-ornithine N5-monooxygenase [NAD(P)H] (EC 1.14.13.196)

Orthologs
  L-ornithine N5-monooxygenase (pvdA, SIDA, K10531)

Cross-references
  RHEA: 41515
